Possible Homo sapiens genes, matched automatically to the figure's text: MAPK1, NFKB1, NFKB2, MAPK3, SOS2, SOS1, MAPK13, MAPK12, CGA, MAPK11, FSHB, RELA, MAPK14, KRAS, NRAS, HRAS, RELB, REL

Caption: Ingenuity pathway analysis showing up (green) and down-regulation (red) of miRNAs involved in papillary thyroid cancer (PTC) tumor samples when compared to normal samples. Target genes are also represented, such as RAS, NF-κB, VEGF, and P38 MAPK pathways.
Paper: Differential Expression of MicroRNAs in Papillary Thyroid Carcinoma and Their Role in Racial Disparity. Raagini Suresh, et al. J Cancer Sci Ther. 2015 May;7(5):145-154. PMC4570618, F2
Pathway figure: Ingenuity pathway analysis showing up (green) and down-regulation (red) of miRNAs involved in papillary thyroid cancer (PTC) tumor samples when compared to normal samples
